Regulation of skeletal muscle fiber development enabled by atp2a2a Drer
GO-CAM causal activity model. Organism: Danio rerio.

Activities:
1. activity of atp2a2a [mutant phenotype: PMID 39970126]
   is causally upstream of or within regulation of skeletal muscle fiber development [mutant phenotype: PMID 39970126]

Gene products: atp2a2a